# PLSCR1 (Phospholipid scramblase 1, O15162), Homo sapiens

Lipid metabolism enzyme curated in SwissLipids (SLP:000000332). Curated reactions: 2.

- 1,2-diacyl-sn-glycero-3-phosphocholine => 1,2-diacyl-sn-glycero-3-phosphocholine [RHEA:38572]
- 1,2-diacyl-sn-glycero-3-phosphoethanolamine => 1,2-diacyl-sn-glycero-3-phosphoethanolamine [RHEA:38896]